1H-3-benzazepin-7-ol, 8-bromo-2,3,4,5-tetrahydro-3-methyl-5-phenyl-
Drosophila melanogaster, Comparative Toxicogenomics Database, MeSH C044846

Effects on cell and tissue processes:
- 1H-3-benzazepin-7-ol, 8-bromo-2,3,4,5-tetrahydro-3-methyl-5-phenyl- results in decreased response to paraquat, in Nervous System (PMID 25158689)
